MNXR130420: reaction in the MetaNetX namespace

Reaction: Zinc mesoporphyrin IX = mesoporphyrin IX + Zn(2+)
Not balanced or not checked.
Compounds:
- Zinc mesoporphyrin IX (MNXM169434; sabiorkM:27518)
- mesoporphyrin IX (MNXM726441; chebi:133626), C34H38N4O4, charge 0, SMILES CCC1=C(C)C2=N/C1=C\C1=C(C)C(CCC(=O)O)=C(/C=C3\N=C(/C=C4\N/C(=C\2)C(CC)=C4C)C(C)=C3CCC(=O)O)N1
- Zn(2+) (MNXM729215; chebi:29105), Zn, charge 2, SMILES [Zn+2]
EC numbers: 4.99.1.1 (Transferred entry: 4.98.1.1)

The same reaction in each source database:
- SABIO-RK 11330: Zn2+ + Mesoporphyrin IX = 2 H+ + Zinc mesoporphyrin IX
